Functional roles, each with the reactions it catalyses.

Pyruvate formate-lyase (EC 2.3.1.54)
  Acetyl-CoA + Formate <=> CoA + Pyruvate (rxn00157)
  CoA + 2-Oxobutyrate <=> Formate + Propionyl-CoA (rxn04794)
Pyruvate formate-lyase activating enzyme (EC 1.97.1.4)
  Acetyl-CoA + Formate <=> CoA + Pyruvate (rxn00157)
Formate dehydrogenase N alpha subunit (EC 1.2.1.2)
  NAD + Formate <=> NADH + CO2 (rxn00371)
  Formate [inside] + 3 H+ [inside] + Ubiquinone-8 [inside] => CO2 [inside] + 2 H+ [outside] + Ubiquinol-8 [inside] (rxn10114)
Formate dehydrogenase N beta subunit (EC 1.2.1.2)
  NAD + Formate <=> NADH + CO2 (rxn00371)
  Formate [inside] + 3 H+ [inside] + Ubiquinone-8 [inside] => CO2 [inside] + 2 H+ [outside] + Ubiquinol-8 [inside] (rxn10114)
Formate dehydrogenase N gamma subunit (EC 1.2.1.2)
  NAD + Formate <=> NADH + CO2 (rxn00371)
  Formate [inside] + 3 H+ [inside] + Ubiquinone-8 [inside] => CO2 [inside] + 2 H+ [outside] + Ubiquinol-8 [inside] (rxn10114)
Formate dehydrogenase O alpha subunit (EC 1.2.1.2)
  NAD + Formate <=> NADH + CO2 (rxn00371)
  Formate [inside] + 3 H+ [inside] + Ubiquinone-8 [inside] => CO2 [inside] + 2 H+ [outside] + Ubiquinol-8 [inside] (rxn10114)
Formate dehydrogenase O beta subunit (EC 1.2.1.2)
  NAD + Formate <=> NADH + CO2 (rxn00371)
  Formate [inside] + 3 H+ [inside] + Ubiquinone-8 [inside] => CO2 [inside] + 2 H+ [outside] + Ubiquinol-8 [inside] (rxn10114)
Formate dehydrogenase O gamma subunit (EC 1.2.1.2)
  NAD + Formate <=> NADH + CO2 (rxn00371)
  Formate [inside] + 3 H+ [inside] + Ubiquinone-8 [inside] => CO2 [inside] + 2 H+ [outside] + Ubiquinol-8 [inside] (rxn10114)
Formate dehydrogenase chain D (EC 1.2.1.2)
  NAD + Formate <=> NADH + CO2 (rxn00371)
Formate dehydrogenase related protein
  NAD + Formate <=> NADH + CO2 (rxn00371)
NAD-dependent formate dehydrogenase (EC 1.2.1.2)
  NAD + Formate <=> NADH + CO2 (rxn00371)
Putative formate dehydrogenase oxidoreductase protein
  NAD + Formate <=> NADH + CO2 (rxn00371)
Formate efflux transporter (TC 2.A.44 family)
  Formate [outside] + H+ [outside] <=> Formate [inside] + H+ [inside] (rxn05559)
Formate hydrogenlyase subunit 2
  2 H+ [inside] + H2 [inside] + Ubiquinone-8 [inside] => 2 H+ [outside] + Ubiquinol-8 [inside] (rxn10118)
Formate hydrogenlyase subunit 3
  2 H+ [inside] + H2 [inside] + Ubiquinone-8 [inside] => 2 H+ [outside] + Ubiquinol-8 [inside] (rxn10118)
Formate hydrogenlyase subunit 4
  2 H+ [inside] + H2 [inside] + Ubiquinone-8 [inside] => 2 H+ [outside] + Ubiquinol-8 [inside] (rxn10118)
Formate hydrogenlyase subunit 5
  2 H+ [inside] + H2 [inside] + Ubiquinone-8 [inside] => 2 H+ [outside] + Ubiquinol-8 [inside] (rxn10118)
Formate hydrogenlyase subunit 6
  2 H+ [inside] + H2 [inside] + Ubiquinone-8 [inside] => 2 H+ [outside] + Ubiquinol-8 [inside] (rxn10118)
Formate hydrogenlyase subunit 7
  2 H+ [inside] + H2 [inside] + Ubiquinone-8 [inside] => 2 H+ [outside] + Ubiquinol-8 [inside] (rxn10118)

These steps belong to the SEED subsystem Formate hydrogenase.
Class: Respiration